# PRKD1 (protein kinase D1)

Organism: Homo sapiens
Source: iPTMnet

Substrates (phosphorylation sites) (40):
- AHCYL1 (adenosylhomocysteinase like 1): S68 (neXtProt); PMID 17635105
- ARFIP1 (ARF interacting protein 1): S132 (SIGNOR); PMID 23695357
- ATP7B (ATPase copper transporting beta): S1121 (SIGNOR); S1453 (SIGNOR); S478 (SIGNOR); S481 (SIGNOR); PMID 21189263
- BAD (BCL2 associated agonist of cell death): S118 (neXtProt); S75 (neXtProt); S99 (neXtProt); S118 (SIGNOR); S75 (SIGNOR); S99 (SIGNOR); PMID 20179209
- CACNA1C (calcium voltage-gated channel subunit alpha1 C): T1928 (neXtProt); S1981 (SIGNOR); PMID 19527072, 22100296
- CERT1 (ceramide transporter 1): S132 (neXtProt); S132 (SIGNOR); PMID 17591919
- CTNNB1 (catenin beta 1): T112 (neXtProt); T120 (neXtProt); T112 (SIGNOR); T120 (SIGNOR); PMID 19141652
- CTTN (cortactin): S298 (neXtProt); S348 (neXtProt); S298 (SIGNOR); S348 (SIGNOR); PMID 19038333, 20363754
- DLC1 (DLC1 Rho GTPase activating protein): S1244 (neXtProt); S1244 (SIGNOR); PMID 21087603
- EGFR (epidermal growth factor receptor): T678 (neXtProt); T693 (neXtProt); PMID 10523301
- EPAS1 (endothelial PAS domain protein 1): T324 (HPRD); PMID 17024177
- HDAC5 (histone deacetylase 5): S259 (HPRD); S498 (HPRD); S260 (HPRD); S499 (HPRD); S498 (neXtProt); S498 (SIGNOR); PMID 11081517, 11114197, 15367659, 16584705, 22865920
- HDAC7 (histone deacetylase 7): S194 (HPRD); S220 (HPRD); S397 (HPRD); S155 (neXtProt); S358 (neXtProt); S486 (neXtProt); S155 (SIGNOR); S358 (SIGNOR); S486 (SIGNOR); PMID 15623513, 16956611, 18767875, 15738054, 20068231, 18669648, 18509061, 18617643
- HSPB1 (heat shock protein family B (small) member 1): S82 (neXtProt); S82 (RLIMS-P); PMID 15728188, 18440775
- JUN (Jun proto-oncogene, AP-1 transcription factor subunit): S63 (neXtProt); PMID 11948398
- KIDINS220 (kinase D interacting substrate 220): S918 (HPRD); PMID 10998417, 18578522, 18669648, 20068231
- MAP4K1 (mitogen-activated protein kinase kinase kinase kinase 1): S171 (neXtProt); PMID 15743830
- MARK2 (microtubule affinity regulating kinase 2): S400 (neXtProt); PMID 19011111
- MBP (myelin basic protein): S162 (neXtProt); PMID 17939756
- MYBPC3 (myosin binding protein C3): S304 (neXtProt); PMID 20018870
- OSBP (oxysterol binding protein): S240 (RLIMS-P); S240 (SIGNOR); PMID 20444975, 21285358
- PI4KB (phosphatidylinositol 4-kinase beta): S294 (neXtProt); S294 (SIGNOR); PMID 16100512, 16912074
- PIK3R1 (phosphoinositide-3-kinase regulatory subunit 1): S652 (neXtProt); PMID 21825134
- PIP4K2A (phosphatidylinositol-5-phosphate 4-kinase type 2 alpha): T376 (neXtProt); T376 (SIGNOR); PMID 16563698
- PKD2 (polycystin 2, transient receptor potential cation channel): S801 (SIGNOR); PMID 20881056
- PLCG1 (phospholipase C gamma 1): S1248 (HPRD); S1248 (SIGNOR); PMID 19651622, 20068231, 8885868, 1370476
- PPP1R14A (protein phosphatase 1 regulatory inhibitor subunit 14A): T38 (HPRD); T38 (neXtProt); T38 (SIGNOR); PMID 15003508, 32471307
- PRKD1 (protein kinase D1): S205 (HPRD); S738 (HPRD); S742 (HPRD); S910 (HPRD); S205 (neXtProt); S910 (neXtProt); S205 (SIGNOR); S910 (SIGNOR); S742 (UniProt); S910 (UniProt); PMID 10867018, 19664994, 11741879, 18669648, 19413330, 10473617, 19029298, 15024053, 17703233
- PTRH2 (peptidyl-tRNA hydrolase 2): S5 (neXtProt); S87 (neXtProt); S5 (SIGNOR); S87 (SIGNOR); PMID 18703509
- RABEP1 (rabaptin, RAB GTPase binding effector protein 1): S407 (neXtProt); PMID 22975325
- RIN1 (Ras and Rab interactor 1): S292 (neXtProt); S351 (neXtProt); S292 (SIGNOR); S351 (SIGNOR); PMID 21209314, 11784866
- RTKN (rhotekin): S448 (neXtProt); PMID 22228765
- SNAI1 (snail family transcriptional repressor 1): S11 (neXtProt); S11 (RLIMS-P); S11 (SIGNOR); PMID 20940406, 25203322
- SSH1 (slingshot protein phosphatase 1): S402 (neXtProt); S937 (neXtProt); S978 (neXtProt); S937 (SIGNOR); S978 (SIGNOR); PMID 21525957, 19567672
- SYK (spleen associated tyrosine kinase): S291 (neXtProt); PMID 20956537, 8885868
- TFAP2A (transcription factor AP-2 alpha): S258 (neXtProt); S326 (neXtProt); PMID 18845787
- TLR4 (toll like receptor 4): S790 (neXtProt); PMID 20557879
- TLR5 (toll like receptor 5): S805 (neXtProt); S805 (SIGNOR); PMID 20557879, 17442957
- TNNI3 (troponin I3, cardiac type): S23 (neXtProt); S24 (neXtProt); PMID 15514163
- TRPV1 (transient receptor potential cation channel subfamily V member 1): S117 (neXtProt); PMID 15471852
